Reaction: S-adenosyl-L-homocysteine (MNXM1102167) + H(+) (MNXM1) + 3'-O-methyltricetin (MNXM2479) = tricetin (MNXM1343) + S-adenosyl-L-methionine (MNXM1363767)
Mass and charge balanced.
Compounds:
- S-adenosyl-L-homocysteine (MNXM1102167; chebi:57856), C14H20N6O5S, charge 0, SMILES NC1=NC=NC2=C1N=CN2[C@@H]1O[C@H](CSCC[C@H]([NH3+])C(=O)[O-])[C@@H](O)[C@H]1O
- H(+) (MNXM1; mnx:PROTON), H, charge 1, SMILES [H+]
- 3'-O-methyltricetin (MNXM2479; chebi:60014), C16H11O7, charge -1, SMILES COC1=CC(C2=CC(=O)C3=C(C=C([O-])C=C3O)O2)=CC(O)=C1O
- tricetin (MNXM1343; chebi:60045), C15H9O7, charge -1, SMILES O=C1C=C(C2=CC(O)=C(O)C(O)=C2)OC2=C1C(O)=CC([O-])=C2
- S-adenosyl-L-methionine (MNXM1363767; chebi:59789), C15H23N6O5S, charge 1, SMILES C[S+](CC[C@H]([NH3+])C(=O)[O-])C[C@H]1O[C@@H](N2C=NC3=C2N=CN=C3N)[C@H](O)[C@@H]1O

The same reaction in each source database:
- KEGG: S-Adenosyl-L-methionine + Tricetin <=> S-Adenosyl-L-homocysteine + 3'-O-Methyltricetin
- MetaCyc: S-adenosyl-L-methionine + tricetin => H+ + selgin + S-adenosyl-L-homocysteine
- Rhea: tricetin + S-adenosyl-L-methionine = 3'-O-methyltricetin + S-adenosyl-L-homocysteine + H(+)
- ModelSEED: S-Adenosyl-L-methionine + Tricetin = S-Adenosyl-homocysteine + H+ + 3'-O-Methyltricetin

Names: S-adenosyl-L-methionine:tricetin 3'-O-methyltransferase; tricetin 3'-O-methyltransferase; FOMT; S-adenosyl-L-methionine:tricetin 3',4',5'-O-trimethyltransferase; TaCOMT1; TaOMT1; TaOMT2; R09612; tricetin 3',4',5'-O-trimethyltransferase; tricin synthase
EC numbers: 2.1.1.-; 2.1.1.169 (tricetin 3',4',5'-O-trimethyltransferase); 2.1.1.175 (tricin synthase)
Source identifiers: KEGG R09612, MetaCyc RXN-11582, Rhea 27493, ModelSEED rxn16454
MetaNetX MNXR113027
